Reaction: a peptidyl-aminoacyl-[tRNA] (MNXM20386) + an uncharged tRNA (MNXM7850) = a peptidyl-[tRNA] (MNXM20392) + Charged-tRNAs (MNXM744326)
Not balanced or not checked.
Compounds:
- a peptidyl-aminoacyl-[tRNA] (MNXM20386; metacycM:Peptidyl-AminoAcyl-tRNAs)
- an uncharged tRNA (MNXM7850; metacycM:tRNAs), C28H34N11O21P3*, charge -3, SMILES [*]OP(=O)([O-])OC[C@H]1O[C@@H](N2C=CC(N)=NC2=O)[C@H](O)[C@@H]1OP(=O)([O-])OC[C@H]1O[C@@H](N2C=CC(N)=NC2=O)[C@H](O)[C@@H]1OP(=O)([O-])OC[C@H]1O[C@@H](N2C=NC3=C(N)N=CN=C32)[C@H](O)[C@@H]1O
- a peptidyl-[tRNA] (MNXM20392; metacycM:Peptidyl-tRNAs)
- Charged-tRNAs (MNXM744326; seedM:cpd36946), C30H37N12O22P3*2, charge -2, SMILES [*]OP(=O)([O-])OC[C@H]1O[C@@H](N2C=CC(N)=NC2=O)[C@H](O)[C@@H]1OP(=O)([O-])OC[C@H]1O[C@@H](N2C=CC(N)=NC2=O)[C@H](O)[C@@H]1OP(=O)([O-])OC[C@H]1O[C@@H](N2C=NC3=C(N)N=CN=C32)[C@H](OC(=O)[C@H]([*])[NH3+])[C@@H]1O

The same reaction in each source database:
- ModelSEED: Peptidyl-tRNAs + Charged-tRNAs = Peptidyl-AminoAcyl-tRNAs + tRNAs

Names: peptidyltransferase
EC numbers: 2.3.2.12 (peptidyltransferase)
Source identifiers: ModelSEED rxn46245
MetaNetX MNXR186762
